# Betamipron (JP19/INN)
KEGG drug D01331

[Properties]
- Formula: C10H11NO3
- Exact mass: 193.0739
- Mol weight: 193.20

[Efficacy]
- Suppressant (panipenem transit to renal)

[Interactions]
- Transporter inhibition: SLC22A8, SLC22A6

[Class]
- Transporter inhibitor
- DG02901  SLC22A6 inhibitor
- DG02866  SLC22A8 inhibitor

[Classification]
- Drug groups > Transporter inhibitor > DG02901  SLC22A6 inhibitor
- Drug groups > Transporter inhibitor > DG02866  SLC22A8 inhibitor
- Drugs listed in the Japanese Pharmacopoeia > Chemicals
- Drug metabolizing enzymes and transporters [br08309.html] > Drug transporters

[Comment]
- Product (mixture): D02509<JP>

[Cross-references]
- CAS: 3440-28-6
- PubChem: 7848394
- ChEBI: 31278
- PDB-CCD: BYA[PDBj]
- LigandBox: D01331
- J-GLOBAL: J208.000A
